Published model iAN840m: Pentose phosphate pathway
Organism: an organism that the file does not name
10 reactions and 13 genes.
The model file names no subsystems; reactions are grouped by the subsystem or pathway that their identifiers have in BiGG, VMH, KEGG or MetaCyc, so a group may be only a fragment of its pathway.

- D Glucose 6 phosphate + NADP+ -> 6 phospho D glucono 1 5 lactone + H_H + Nicotinamide adenine dinucleotide phosphate reduced in the cytosol. glucose 6 phosphate dehydrogenase (EC 1.1.1.363, 1.1.1.49), encoded by zwf. Closed in the default model.
- 6 phospho D glucono 1 5 lactone + H2O_H2O -> 6 Phospho D gluconate + H_H in the cytosol. 6_phosphogluconolactonase (EC 3.1.1.31), encoded by YP1011.
- 6 Phospho D gluconate -> 2 Dehydro 3 deoxy D gluconate 6 phosphate + H2O_H2O in the cytosol. 6 phosphogluconate dehydratase (EC 4.2.1.12), encoded by edd.
- 2 Dehydro 3 deoxy D gluconate 6 phosphate -> Glyceraldehyde 3 phosphate + Pyruvate_C3H3O3 in the cytosol. 2 dehydro 3 deoxy phosphogluconate aldolase (EC 4.1.2.14, 4.1.2.55), encoded by eda.
- Glyceraldehyde 3 phosphate + Sedoheptulose 7 phosphate <-> D Erythrose 4 phosphate + D Fructose 6 phosphate in the cytosol. transaldolase (EC 2.2.1.2), encoded by talB.
- D Erythrose 4 phosphate + D Xylulose 5 phosphate <-> D Fructose 6 phosphate + Glyceraldehyde 3 phosphate in the cytosol. transketolase (EC 2.2.1.1), encoded by tktA1 or tktA2 or tktA3.
- alpha D Ribose 5 phosphate + D Xylulose 5 phosphate <-> Glyceraldehyde 3 phosphate + Sedoheptulose 7 phosphate in the cytosol. transketolase (EC 2.2.1.1), encoded by tktA1 or tktA2 or tktA3.
- 6 Phospho D gluconate + NADP+ -> CO2_CO2 + Nicotinamide adenine dinucleotide phosphate reduced + D Ribulose 5 phosphate in the cytosol. phosphogluconate_dehydrogenase (EC 1.1.1.351, 1.1.1.44), encoded by gnd.
- D Ribulose 5 phosphate <-> D Xylulose 5 phosphate in the cytosol. ribulose 5 phosphate 3 epimerase (EC 5.1.3.1), encoded by rpe.
- alpha D Ribose 5 phosphate <-> D Ribulose 5 phosphate in the cytosol. ribose 5 phosphate isomerase (EC 5.3.1.6), encoded by rpiA1 or rpiA2 or rpiB1.